HPRT1 (HGNC:5157)
GO-CAM causal activity model. Organism: Homo sapiens.
Gene products: HPRT1

Activities:
1. activity of HPRT1 [PMID 4208686]
   is causally upstream of or within GMP salvage [PMID 4208686]

2. guanine phosphoribosyltransferase activity, enabled by HPRT1 [PMID 4208686]